Pathway figure: Pathway of sulfate assimilation/cysteine biosynthesis in enterics versus pseudomonads
Paper: Role for Ferredoxin:NAD(P)H Oxidoreductase (FprA) in Sulfate Assimilation and Siderophore Biosynthesis in Pseudomonads. Thomas A. Lewis, et al. J Bacteriol. 2013 Sep;195(17):3876-3887. PMC3754593, F7

Caption: Pathway of sulfate assimilation/cysteine biosynthesis in enterics versus pseudomonads. Intermediates of cysteine biosynthesis are shown in bold. Gene products with relevant enzymatic activities (CysDN, CysC, etc.) are given below or beside the respective steps in boxes. Abbreviations: APS, adenosine phosphosulfate; PAPS, phosphoadenosine phosphosulfate; OAS, O-acetylserine. The negative allosteric regulation of CysE activity by intracellular cysteine, and the requirement for N-acetylserine (a product of spontaneous rearrangement of OAS) to induce sulfate assimilatory gene expression (via CysB), affords coordination between serine activation and sulfate activation/reduction activities in response to metabolic demand for cysteine ().
